Cytosolic sensing of BRSV by RIG-I, MDA-5, and NOD2
Interactions Between Bovine Respiratory Syncytial Virus and Cattle: Aspects of Pathogenesis and Immunity. Lariane da Silva Barcelos, et al. Viruses. 2024 Nov;16(11). PMC11598946, F3

Schematic representation of the cytosolic sensing of BRSV by RIG-I, MDA-5, and NOD2. Left: BRSV binding and entry into the host cell, followed by the release of viral single-stranded RNA (ssRNA) into the cytoplasm. Middle: Viral RNA, originating both from the initial virion and from subsequent viral replication intermediates, is recognized by cytosolic sensors. RIG-I detects viral dsRNA and ssRNA with 5′-triphosphate groups; MDA-5 recognizes long dsRNA typically produced during viral replication; and NOD2 specifically senses ssRNA. Upon binding to their respective viral RNA ligands, RIG-I, MDA-5, and NOD2 undergo conformational changes, triggering downstream signaling pathways. All three sensors signal through the MAVS. MAVS then activates two key signaling cascades: the TRAF6-IKK and TBK1/IKKε pathways. TRAF6-IKK activation leads to NF-κB signaling, while TBK1/IKKε activation leads to the phosphorylation and activation of IRF3. Right: Once activated, NF-κB and IRF3 translocate to the nucleus, where they promote the transcription of pro-inflammatory cytokines and of type I IFNs, respectively, which play a crucial role in establishing an antiviral state. Abbreviations: BRSV = bovine respiratory syncytial virus; ssRNA = single-stranded RNA; dsRNA = double-stranded RNA; TRAF6 = tumor necrosis factor-alpha (TNF-α)-receptor-associated factor 6; NFκB = nuclear factor kappa-light-chain-enhancer of activated B-cells; IFNs = interferons; MAVS = mitochondrial antiviral-signaling protein; IKKε = inhibitor of nuclear factor kappa-B kinase ε; TBK1 = TANK binding kinase 1 (TBK1); IRF3 = interferon regulatory factor 3; NOD2 = nucleotide oligomerization domain 2; RIG-I = retinoic acid-inducible gene I; MDA-5 = melanoma differentiation-associated protein 5. Figure created using BioRender (BioRender.com/r20i079)

Candidate Homo sapiens genes, from OCR of the figure and alias matching: MAVS, TRAF6, IRF3, NOD2
